# AT5G58782, dehydrodolichyl diphosphate synthase 4 (Arabidopsis thaliana)

Lipid-related gene in the LIPID MAPS Proteome Database (LMP010105). Gene ID 835993. UniProt Q8GY03.

Alternate names: dehydrodolichyl diphosphate synthase 4
EC Number: 2.5.1.-
Domains: Decaprenyl diphosphate synthase-like; Di-trans-poly-cis-decaprenylcistransferase-like, conserved site